Transporters/ other

Organism: Bacillus subtilis 168
Source: SubtiWiki functional category

Parent categories: Cellular processes > Transporters

Sub-categories: Amino acid transporters; Other exporters; Other transporters; Multidrug exporters/ based on homology; Amino acid exporters; Metal ion transporter; Uptake of other small ions; Metal ion exporters; Multidrug exporters; Peptide transporter; Carbohydrate transporter; Transporter for organic acids; Nucleotide/ nucleoside transporter; Transporter for cofactors
